MNXR190736: 3',5'-bisphosphate nucleotidase

Reaction: adenosine 3',5'-bisphosphate (MNXM1103458) + H2O (WATER) = AMP (MNXM728294) + phosphate (MNXM9)
Mass and charge balanced.
EC numbers: 3.1.3.7 (3'(2'),5'-bisphosphate nucleotidase); 3.1.3.97 (3',5'-nucleoside bisphosphate phosphatase)

The same reaction in each source database:
- BiGG BPNT (3',5'-bisphosphate nucleotidase): AMP C10H12N5O7P + Phosphate = H2O H2O + Adenosine 3',5'-bisphosphate
- BiGG BPNT_1 (3',5'-bisphosphate nucleotidase): AMP C10H12N5O7P + H+ + Phosphate = H2O H2O + Adenosine 3',5'-bisphosphate
- BiGG BPNT_h (3",5"-Bisphosphate nucleotidase (pap)): AMP C10H12N5O7P + Phosphate = H2O H2O + Adenosine 3',5'-bisphosphate
- KEGG R00188 (adenosine-3',5'-bisphosphate 3'-phosphohydrolase): Adenosine 3',5'-bisphosphate + H2O <=> AMP + Orthophosphate
- MetaCyc 325-BISPHOSPHATE-NUCLEOTIDASE-RXN: adenosine 3',5'-bisphosphate + H2O => phosphate + AMP
- Rhea 10040: adenosine 3',5'-bisphosphate + H2O = AMP + phosphate
- SABIO-RK 736: H2O + Adenosine 3',5'-bisphosphate = Phosphate + AMP
- ModelSEED rxn00137 (Adenosine 3',5'-bisphosphate 3'-phosphohydrolase; 3'(2'),5'-BISPHOSPHATE-NUCLEOTIDASE-RXN; 3'(2'),5'-bisphosphate nucleotidase; 3'(2'),5'-bisphosphonucleoside 3'(2')-phosphohydrolase; 3',5'-bisphosphate nucleotidase; 3',5'-bisphosphate nucleotidase (EC 3.1.3.7); 3'-phosphoadenylylsulfate 3'-phosphatase; 3-5-bisphosphatenucleotidase; Adenosine 3',5'-bisphosphate 3'(2')-phosphohydrolase; R00188; adenosine-3'(2'),5'-bisphosphate 3'(2')-phosphohydrolase; phosphoadenylate 3'-nucleotidase): H2O + Adenosine 3-5-bisphosphate = Phosphate + AMP
- ModelSEED rxn11357 (3'(2'),5'-BISPHOSPHATE-NUCLEOTIDASE-RXN; 3'(2'),5'-bisphosphate nucleotidase; 3'(2'),5'-bisphosphonucleoside 3'(2')-phosphohydrolase; 3',5'-bisphosphate nucleotidase; 3',5'-bisphosphate nucleotidase (EC 3.1.3.7); 3'-phosphoadenylylsulfate 3'-phosphatase; 3-5-bisphosphatenucleotidase; Adenosine 3',5'-bisphosphate 3'(2')-phosphohydrolase; Adenosine 3',5'-bisphosphate 3'-phosphohydrolase; adenosine-3'(2'),5'-bisphosphate 3'(2')-phosphohydrolase; phosphoadenylate 3'-nucleotidase; reac_94): H2O + Adenosine 3-5-bisphosphate = Phosphate + AMP
- ModelSEED rxn32810 (3'(2'),5'-bisphosphate nucleotidase; 3'(2'),5'-BISPHOSPHATE-NUCLEOTIDASE-RXN; 3'(2'),5'-bisphosphonucleoside 3'(2')-phosphohydrolase; 3',5'-bisphosphate nucleotidase; 3',5'-bisphosphate nucleotidase (EC 3.1.3.7); 3'-phosphoadenylylsulfate 3'-phosphatase; 3-5-bisphosphatenucleotidase; Adenosine 3',5'-bisphosphate 3'(2')-phosphohydrolase; Adenosine 3',5'-bisphosphate 3'-phosphohydrolase; adenosine-3'(2'),5'-bisphosphate 3'(2')-phosphohydrolase; phosphoadenylate 3'-nucleotidase; rxn107_p): H2O + Adenosine 3-5-bisphosphate = Phosphate + AMP
- VMH BPNT: Water + adenosine 3,5-bismonophosphate(4-) => hydrogenphosphate + AMP
